Organism: Treponema pallidum subsp. pallidum (strain SS14)

Sub-pathway: D-alanine from L-alanine
Step 1 of 1: Alanine racemase, gene alr (TPASS_0681), UniProt B2S3S0, EC 5.1.1.1
  L-alanine = D-alanine [RHEA:20249]
  Cofactors: pyridoxal 5'-phosphate
  Evidence for the pathway: by sequence model

Pathway: D-alanine biosynthesis (amino-acid biosynthesis) in Treponema pallidum subsp. pallidum (strain SS14).
